Regulated entity: GPRIN1
Type: protein
Organism: Homo sapiens
Identifier: Q7Z2K8
Protein name: G protein-regulated inducer of neurite outgrowth 1

Curated causal relations that act on it:
1. MECP2 (Methyl-CpG-binding protein 2) increases the expression of GPRIN1 by post transcriptional regulation.
  Evidence (PMID 18511691; Mus musculus): MeCP2 binds to the promoter region of six target genes. ChIP with anti-MeCP2 antibody shows that MeCP2 binds to the promoter regions of activated targets Sst, Oprk1, Gamt, and Gprin1, and repressed targets Mef2c and A2bp1.